Organism: Bos taurus

Pathways
Cardiolipin Biosynthesis CL(18:1(11Z)/22:5(7Z,10Z,13Z,16Z,19Z)/22:5(4Z,7Z,10Z,13Z,16Z)/22:5(4Z,7Z,10Z,13Z,16Z)) (SMP0079032); Cardiolipin Biosynthesis CL(18:1(11Z)/22:5(7Z,10Z,13Z,16Z,19Z)/22:5(4Z,7Z,10Z,13Z,16Z)/22:5(7Z,10Z,13Z,16Z,19Z)) (SMP0079033); Cardiolipin Biosynthesis CL(18:1(11Z)/22:5(7Z,10Z,13Z,16Z,19Z)/22:5(4Z,7Z,10Z,13Z,16Z)/22:6(4Z,7Z,10Z,13Z,16Z,19Z)) (SMP0079034); Cardiolipin Biosynthesis CL(18:1(11Z)/22:5(7Z,10Z,13Z,16Z,19Z)/22:5(7Z,10Z,13Z,16Z,19Z)/16:0) (SMP0079035); Cardiolipin Biosynthesis CL(18:1(11Z)/22:5(7Z,10Z,13Z,16Z,19Z)/22:5(7Z,10Z,13Z,16Z,19Z)/16:1(9Z)) (SMP0079036); Cardiolipin Biosynthesis CL(18:1(11Z)/22:5(7Z,10Z,13Z,16Z,19Z)/22:5(7Z,10Z,13Z,16Z,19Z)/18:0) (SMP0079037); Cardiolipin Biosynthesis CL(18:1(11Z)/22:5(7Z,10Z,13Z,16Z,19Z)/22:5(7Z,10Z,13Z,16Z,19Z)/18:1(11Z)) (SMP0079038); Cardiolipin Biosynthesis CL(18:1(11Z)/22:5(7Z,10Z,13Z,16Z,19Z)/22:5(7Z,10Z,13Z,16Z,19Z)/18:1(9Z)) (SMP0079039); Cardiolipin Biosynthesis CL(18:1(11Z)/22:5(7Z,10Z,13Z,16Z,19Z)/22:5(7Z,10Z,13Z,16Z,19Z)/18:2(9Z,12Z)) (SMP0079040); Cardiolipin Biosynthesis CL(18:1(11Z)/22:5(7Z,10Z,13Z,16Z,19Z)/22:5(7Z,10Z,13Z,16Z,19Z)/20:4(5Z,8Z,11Z,14Z)) (SMP0079041); Cardiolipin Biosynthesis CL(18:1(11Z)/22:5(7Z,10Z,13Z,16Z,19Z)/22:5(7Z,10Z,13Z,16Z,19Z)/22:5(4Z,7Z,10Z,13Z,16Z)) (SMP0079042); Cardiolipin Biosynthesis CL(18:1(11Z)/22:5(7Z,10Z,13Z,16Z,19Z)/22:5(7Z,10Z,13Z,16Z,19Z)/22:5(7Z,10Z,13Z,16Z,19Z)) (SMP0079043); Cardiolipin Biosynthesis CL(18:1(11Z)/22:5(7Z,10Z,13Z,16Z,19Z)/22:5(7Z,10Z,13Z,16Z,19Z)/22:6(4Z,7Z,10Z,13Z,16Z,19Z)) (SMP0079044); Cardiolipin Biosynthesis CL(18:1(11Z)/22:5(7Z,10Z,13Z,16Z,19Z)/22:6(4Z,7Z,10Z,13Z,16Z,19Z)/18:1(11Z)) (SMP0079045); Cardiolipin Biosynthesis CL(18:1(11Z)/22:5(7Z,10Z,13Z,16Z,19Z)/22:6(4Z,7Z,10Z,13Z,16Z,19Z)/18:1(9Z)) (SMP0079046); Cardiolipin Biosynthesis CL(18:1(11Z)/22:5(7Z,10Z,13Z,16Z,19Z)/22:6(4Z,7Z,10Z,13Z,16Z,19Z)/22:5(4Z,7Z,10Z,13Z,16Z)) (SMP0079047); Cardiolipin Biosynthesis CL(18:1(11Z)/22:5(7Z,10Z,13Z,16Z,19Z)/22:6(4Z,7Z,10Z,13Z,16Z,19Z)/22:5(7Z,10Z,13Z,16Z,19Z)) (SMP0079048); Cardiolipin Biosynthesis CL(18:1(11Z)/22:5(7Z,10Z,13Z,16Z,19Z)/22:6(4Z,7Z,10Z,13Z,16Z,19Z)/22:6(4Z,7Z,10Z,13Z,16Z,19Z)) (SMP0079049); Cardiolipin Biosynthesis CL(18:1(11Z)/22:6(4Z,7Z,10Z,13Z,16Z,19Z)/18:1(11Z)/22:6(4Z,7Z,10Z,13Z,16Z,19Z)) (SMP0079050); Cardiolipin Biosynthesis CL(18:1(11Z)/22:6(4Z,7Z,10Z,13Z,16Z,19Z)/18:1(9Z)/16:0) (SMP0079051); Cardiolipin Biosynthesis CL(18:1(11Z)/22:6(4Z,7Z,10Z,13Z,16Z,19Z)/18:1(9Z)/16:1(9Z)) (SMP0079052); Cardiolipin Biosynthesis CL(18:1(11Z)/22:6(4Z,7Z,10Z,13Z,16Z,19Z)/18:1(9Z)/18:0) (SMP0079053); Cardiolipin Biosynthesis CL(18:1(11Z)/22:6(4Z,7Z,10Z,13Z,16Z,19Z)/18:1(9Z)/18:1(11Z)) (SMP0079054); Cardiolipin Biosynthesis CL(18:1(11Z)/22:6(4Z,7Z,10Z,13Z,16Z,19Z)/18:1(9Z)/18:1(9Z)) (SMP0079055); Cardiolipin Biosynthesis CL(18:1(11Z)/22:6(4Z,7Z,10Z,13Z,16Z,19Z)/18:1(9Z)/18:2(9Z,12Z)) (SMP0079056); Cardiolipin Biosynthesis CL(18:1(11Z)/22:6(4Z,7Z,10Z,13Z,16Z,19Z)/18:1(9Z)/20:4(5Z,8Z,11Z,14Z)) (SMP0079057); Cardiolipin Biosynthesis CL(18:1(11Z)/22:6(4Z,7Z,10Z,13Z,16Z,19Z)/18:1(9Z)/22:5(4Z,7Z,10Z,13Z,16Z)) (SMP0079058); Cardiolipin Biosynthesis CL(18:1(11Z)/22:6(4Z,7Z,10Z,13Z,16Z,19Z)/18:1(9Z)/22:5(7Z,10Z,13Z,16Z,19Z)) (SMP0079059); Cardiolipin Biosynthesis CL(18:1(11Z)/22:6(4Z,7Z,10Z,13Z,16Z,19Z)/18:1(9Z)/22:6(4Z,7Z,10Z,13Z,16Z,19Z)) (SMP0079060); Cardiolipin Biosynthesis CL(18:1(11Z)/22:6(4Z,7Z,10Z,13Z,16Z,19Z)/18:2(9Z,12Z)/18:1(11Z)) (SMP0079061); Cardiolipin Biosynthesis CL(18:1(11Z)/22:6(4Z,7Z,10Z,13Z,16Z,19Z)/18:2(9Z,12Z)/18:1(9Z)) (SMP0079062); Cardiolipin Biosynthesis CL(18:1(11Z)/22:6(4Z,7Z,10Z,13Z,16Z,19Z)/18:2(9Z,12Z)/18:2(9Z,12Z)) (SMP0079063); Cardiolipin Biosynthesis CL(18:1(11Z)/22:6(4Z,7Z,10Z,13Z,16Z,19Z)/18:2(9Z,12Z)/22:6(4Z,7Z,10Z,13Z,16Z,19Z)) (SMP0079064); Cardiolipin Biosynthesis CL(18:1(11Z)/22:6(4Z,7Z,10Z,13Z,16Z,19Z)/20:4(5Z,8Z,11Z,14Z)/18:1(11Z)) (SMP0079065); Cardiolipin Biosynthesis CL(18:1(11Z)/22:6(4Z,7Z,10Z,13Z,16Z,19Z)/20:4(5Z,8Z,11Z,14Z)/18:1(9Z)) (SMP0079066); Cardiolipin Biosynthesis CL(18:1(11Z)/22:6(4Z,7Z,10Z,13Z,16Z,19Z)/20:4(5Z,8Z,11Z,14Z)/20:4(5Z,8Z,11Z,14Z)) (SMP0079067); Cardiolipin Biosynthesis CL(18:1(11Z)/22:6(4Z,7Z,10Z,13Z,16Z,19Z)/20:4(5Z,8Z,11Z,14Z)/22:6(4Z,7Z,10Z,13Z,16Z,19Z)) (SMP0079068); Cardiolipin Biosynthesis CL(18:1(11Z)/22:6(4Z,7Z,10Z,13Z,16Z,19Z)/22:5(4Z,7Z,10Z,13Z,16Z)/18:1(11Z)) (SMP0079069); Cardiolipin Biosynthesis CL(18:1(11Z)/22:6(4Z,7Z,10Z,13Z,16Z,19Z)/22:5(4Z,7Z,10Z,13Z,16Z)/18:1(9Z)) (SMP0079070); Cardiolipin Biosynthesis CL(18:1(11Z)/22:6(4Z,7Z,10Z,13Z,16Z,19Z)/22:5(4Z,7Z,10Z,13Z,16Z)/22:5(4Z,7Z,10Z,13Z,16Z)) (SMP0079071); Cardiolipin Biosynthesis CL(18:1(11Z)/22:6(4Z,7Z,10Z,13Z,16Z,19Z)/22:5(4Z,7Z,10Z,13Z,16Z)/22:5(7Z,10Z,13Z,16Z,19Z)) (SMP0079072); Cardiolipin Biosynthesis CL(18:1(11Z)/22:6(4Z,7Z,10Z,13Z,16Z,19Z)/22:5(4Z,7Z,10Z,13Z,16Z)/22:6(4Z,7Z,10Z,13Z,16Z,19Z)) (SMP0079073); Cardiolipin Biosynthesis CL(18:1(11Z)/22:6(4Z,7Z,10Z,13Z,16Z,19Z)/22:5(7Z,10Z,13Z,16Z,19Z)/18:1(11Z)) (SMP0079074); Cardiolipin Biosynthesis CL(18:1(11Z)/22:6(4Z,7Z,10Z,13Z,16Z,19Z)/22:5(7Z,10Z,13Z,16Z,19Z)/18:1(9Z)) (SMP0079075); Cardiolipin Biosynthesis CL(18:1(11Z)/22:6(4Z,7Z,10Z,13Z,16Z,19Z)/22:5(7Z,10Z,13Z,16Z,19Z)/22:5(4Z,7Z,10Z,13Z,16Z)) (SMP0079076); Cardiolipin Biosynthesis CL(18:1(11Z)/22:6(4Z,7Z,10Z,13Z,16Z,19Z)/22:5(7Z,10Z,13Z,16Z,19Z)/22:5(7Z,10Z,13Z,16Z,19Z)) (SMP0079077); Cardiolipin Biosynthesis CL(18:1(11Z)/22:6(4Z,7Z,10Z,13Z,16Z,19Z)/22:5(7Z,10Z,13Z,16Z,19Z)/22:6(4Z,7Z,10Z,13Z,16Z,19Z)) (SMP0079078); Cardiolipin Biosynthesis CL(18:1(11Z)/22:6(4Z,7Z,10Z,13Z,16Z,19Z)/22:6(4Z,7Z,10Z,13Z,16Z,19Z)/16:0) (SMP0079079); Cardiolipin Biosynthesis CL(18:1(11Z)/22:6(4Z,7Z,10Z,13Z,16Z,19Z)/22:6(4Z,7Z,10Z,13Z,16Z,19Z)/16:1(9Z)) (SMP0079080); Cardiolipin Biosynthesis CL(18:1(11Z)/22:6(4Z,7Z,10Z,13Z,16Z,19Z)/22:6(4Z,7Z,10Z,13Z,16Z,19Z)/18:0) (SMP0079081); Cardiolipin Biosynthesis CL(18:1(11Z)/22:6(4Z,7Z,10Z,13Z,16Z,19Z)/22:6(4Z,7Z,10Z,13Z,16Z,19Z)/18:1(11Z)) (SMP0079082); Cardiolipin Biosynthesis CL(18:1(11Z)/22:6(4Z,7Z,10Z,13Z,16Z,19Z)/22:6(4Z,7Z,10Z,13Z,16Z,19Z)/18:1(9Z)) (SMP0079083); Cardiolipin Biosynthesis CL(18:1(11Z)/22:6(4Z,7Z,10Z,13Z,16Z,19Z)/22:6(4Z,7Z,10Z,13Z,16Z,19Z)/18:2(9Z,12Z)) (SMP0079084); Cardiolipin Biosynthesis CL(18:1(11Z)/22:6(4Z,7Z,10Z,13Z,16Z,19Z)/22:6(4Z,7Z,10Z,13Z,16Z,19Z)/20:4(5Z,8Z,11Z,14Z)) (SMP0079085); Cardiolipin Biosynthesis CL(18:1(11Z)/22:6(4Z,7Z,10Z,13Z,16Z,19Z)/22:6(4Z,7Z,10Z,13Z,16Z,19Z)/22:5(4Z,7Z,10Z,13Z,16Z)) (SMP0079086); Cardiolipin Biosynthesis CL(18:1(11Z)/22:6(4Z,7Z,10Z,13Z,16Z,19Z)/22:6(4Z,7Z,10Z,13Z,16Z,19Z)/22:5(7Z,10Z,13Z,16Z,19Z)) (SMP0079087); Cardiolipin Biosynthesis CL(18:1(11Z)/22:6(4Z,7Z,10Z,13Z,16Z,19Z)/22:6(4Z,7Z,10Z,13Z,16Z,19Z)/22:6(4Z,7Z,10Z,13Z,16Z,19Z)) (SMP0079088); Cardiolipin Biosynthesis CL(18:1(9Z)/16:0/18:1(9Z)/16:0) (SMP0079089); Cardiolipin Biosynthesis CL(18:1(9Z)/16:0/18:1(9Z)/16:1(9Z)) (SMP0079090); Cardiolipin Biosynthesis CL(18:1(9Z)/16:0/18:1(9Z)/18:0) (SMP0079091); Cardiolipin Biosynthesis CL(18:1(9Z)/16:0/18:1(9Z)/18:1(11Z)) (SMP0079092); Cardiolipin Biosynthesis CL(18:1(9Z)/16:0/18:1(9Z)/18:1(9Z)) (SMP0079093); Cardiolipin Biosynthesis CL(18:1(9Z)/16:0/18:1(9Z)/18:2(9Z,12Z)) (SMP0079094); Cardiolipin Biosynthesis CL(18:1(9Z)/16:0/18:1(9Z)/20:4(5Z,8Z,11Z,14Z)) (SMP0079095); Cardiolipin Biosynthesis CL(18:1(9Z)/16:0/18:1(9Z)/22:5(4Z,7Z,10Z,13Z,16Z)) (SMP0079096); Cardiolipin Biosynthesis CL(18:1(9Z)/16:0/18:1(9Z)/22:5(7Z,10Z,13Z,16Z,19Z)) (SMP0079097); Cardiolipin Biosynthesis CL(18:1(9Z)/16:0/18:1(9Z)/22:6(4Z,7Z,10Z,13Z,16Z,19Z)) (SMP0079098); Cardiolipin Biosynthesis CL(18:1(9Z)/16:0/18:2(9Z,12Z)/16:0) (SMP0079099); Cardiolipin Biosynthesis CL(18:1(9Z)/16:0/18:2(9Z,12Z)/18:1(11Z)) (SMP0079100); Cardiolipin Biosynthesis CL(18:1(9Z)/16:0/18:2(9Z,12Z)/18:1(9Z)) (SMP0079101); Cardiolipin Biosynthesis CL(18:1(9Z)/16:0/18:2(9Z,12Z)/18:2(9Z,12Z)) (SMP0079102); Cardiolipin Biosynthesis CL(18:1(9Z)/16:0/20:4(5Z,8Z,11Z,14Z)/16:0) (SMP0079103); Cardiolipin Biosynthesis CL(18:1(9Z)/16:0/20:4(5Z,8Z,11Z,14Z)/18:1(11Z)) (SMP0079104); Cardiolipin Biosynthesis CL(18:1(9Z)/16:0/20:4(5Z,8Z,11Z,14Z)/18:1(9Z)) (SMP0079105); Cardiolipin Biosynthesis CL(18:1(9Z)/16:0/20:4(5Z,8Z,11Z,14Z)/20:4(5Z,8Z,11Z,14Z)) (SMP0079106); Cardiolipin Biosynthesis CL(18:1(9Z)/16:0/22:5(4Z,7Z,10Z,13Z,16Z)/16:0) (SMP0079107); Cardiolipin Biosynthesis CL(18:1(9Z)/16:0/22:5(4Z,7Z,10Z,13Z,16Z)/18:1(11Z)) (SMP0079108); Cardiolipin Biosynthesis CL(18:1(9Z)/16:0/22:5(4Z,7Z,10Z,13Z,16Z)/18:1(9Z)) (SMP0079109); Cardiolipin Biosynthesis CL(18:1(9Z)/16:0/22:5(4Z,7Z,10Z,13Z,16Z)/22:5(4Z,7Z,10Z,13Z,16Z)) (SMP0079110); Cardiolipin Biosynthesis CL(18:1(9Z)/16:0/22:5(4Z,7Z,10Z,13Z,16Z)/22:5(7Z,10Z,13Z,16Z,19Z)) (SMP0079111); Cardiolipin Biosynthesis CL(18:1(9Z)/16:0/22:5(7Z,10Z,13Z,16Z,19Z)/16:0) (SMP0079112); Cardiolipin Biosynthesis CL(18:1(9Z)/16:0/22:5(7Z,10Z,13Z,16Z,19Z)/18:1(11Z)) (SMP0079113); Cardiolipin Biosynthesis CL(18:1(9Z)/16:0/22:5(7Z,10Z,13Z,16Z,19Z)/18:1(9Z)) (SMP0079114); Cardiolipin Biosynthesis CL(18:1(9Z)/16:0/22:5(7Z,10Z,13Z,16Z,19Z)/22:5(4Z,7Z,10Z,13Z,16Z)) (SMP0079115); Cardiolipin Biosynthesis CL(18:1(9Z)/16:0/22:5(7Z,10Z,13Z,16Z,19Z)/22:5(7Z,10Z,13Z,16Z,19Z)) (SMP0079116); Cardiolipin Biosynthesis CL(18:1(9Z)/16:0/22:6(4Z,7Z,10Z,13Z,16Z,19Z)/16:0) (SMP0079117); Cardiolipin Biosynthesis CL(18:1(9Z)/16:0/22:6(4Z,7Z,10Z,13Z,16Z,19Z)/18:1(11Z)) (SMP0079118); Cardiolipin Biosynthesis CL(18:1(9Z)/16:0/22:6(4Z,7Z,10Z,13Z,16Z,19Z)/18:1(9Z)) (SMP0079119); Cardiolipin Biosynthesis CL(18:1(9Z)/16:0/22:6(4Z,7Z,10Z,13Z,16Z,19Z)/22:6(4Z,7Z,10Z,13Z,16Z,19Z)) (SMP0079120); Cardiolipin Biosynthesis CL(18:1(9Z)/16:1(9Z)/18:1(9Z)/16:1(9Z)) (SMP0079121); Cardiolipin Biosynthesis CL(18:1(9Z)/16:1(9Z)/18:1(9Z)/18:1(11Z)) (SMP0079122); Cardiolipin Biosynthesis CL(18:1(9Z)/16:1(9Z)/18:1(9Z)/18:1(9Z)) (SMP0079123); Cardiolipin Biosynthesis CL(18:1(9Z)/16:1(9Z)/18:1(9Z)/18:2(9Z,12Z)) (SMP0079124); Cardiolipin Biosynthesis CL(18:1(9Z)/16:1(9Z)/18:1(9Z)/20:4(5Z,8Z,11Z,14Z)) (SMP0079125); Cardiolipin Biosynthesis CL(18:1(9Z)/16:1(9Z)/18:1(9Z)/22:5(4Z,7Z,10Z,13Z,16Z)) (SMP0079126); Cardiolipin Biosynthesis CL(18:1(9Z)/16:1(9Z)/18:1(9Z)/22:5(7Z,10Z,13Z,16Z,19Z)) (SMP0079127); Cardiolipin Biosynthesis CL(18:1(9Z)/16:1(9Z)/18:1(9Z)/22:6(4Z,7Z,10Z,13Z,16Z,19Z)) (SMP0079128); Cardiolipin Biosynthesis CL(18:1(9Z)/16:1(9Z)/18:2(9Z,12Z)/16:1(9Z)) (SMP0079129); Cardiolipin Biosynthesis CL(18:1(9Z)/16:1(9Z)/18:2(9Z,12Z)/18:1(11Z)) (SMP0079130); Cardiolipin Biosynthesis CL(18:1(9Z)/16:1(9Z)/18:2(9Z,12Z)/18:1(9Z)) (SMP0079131); Cardiolipin Biosynthesis CL(18:1(9Z)/16:1(9Z)/18:2(9Z,12Z)/18:2(9Z,12Z)) (SMP0079132); Cardiolipin Biosynthesis CL(18:1(9Z)/16:1(9Z)/20:4(5Z,8Z,11Z,14Z)/16:1(9Z)) (SMP0079133); Cardiolipin Biosynthesis CL(18:1(9Z)/16:1(9Z)/20:4(5Z,8Z,11Z,14Z)/18:1(11Z)) (SMP0079134); Cardiolipin Biosynthesis CL(18:1(9Z)/16:1(9Z)/20:4(5Z,8Z,11Z,14Z)/18:1(9Z)) (SMP0079135); Cardiolipin Biosynthesis CL(18:1(9Z)/16:1(9Z)/20:4(5Z,8Z,11Z,14Z)/20:4(5Z,8Z,11Z,14Z)) (SMP0079136); Cardiolipin Biosynthesis CL(18:1(9Z)/16:1(9Z)/22:5(4Z,7Z,10Z,13Z,16Z)/16:1(9Z)) (SMP0079137); Cardiolipin Biosynthesis CL(18:1(9Z)/16:1(9Z)/22:5(4Z,7Z,10Z,13Z,16Z)/18:1(11Z)) (SMP0079138); Cardiolipin Biosynthesis CL(18:1(9Z)/16:1(9Z)/22:5(4Z,7Z,10Z,13Z,16Z)/18:1(9Z)) (SMP0079139); Cardiolipin Biosynthesis CL(18:1(9Z)/16:1(9Z)/22:5(4Z,7Z,10Z,13Z,16Z)/22:5(4Z,7Z,10Z,13Z,16Z)) (SMP0079140); Cardiolipin Biosynthesis CL(18:1(9Z)/16:1(9Z)/22:5(4Z,7Z,10Z,13Z,16Z)/22:5(7Z,10Z,13Z,16Z,19Z)) (SMP0079141); Cardiolipin Biosynthesis CL(18:1(9Z)/16:1(9Z)/22:5(7Z,10Z,13Z,16Z,19Z)/16:1(9Z)) (SMP0079142); Cardiolipin Biosynthesis CL(18:1(9Z)/16:1(9Z)/22:5(7Z,10Z,13Z,16Z,19Z)/18:1(11Z)) (SMP0079143); Cardiolipin Biosynthesis CL(18:1(9Z)/16:1(9Z)/22:5(7Z,10Z,13Z,16Z,19Z)/18:1(9Z)) (SMP0079144); Cardiolipin Biosynthesis CL(18:1(9Z)/16:1(9Z)/22:5(7Z,10Z,13Z,16Z,19Z)/22:5(4Z,7Z,10Z,13Z,16Z)) (SMP0079145); Cardiolipin Biosynthesis CL(18:1(9Z)/16:1(9Z)/22:5(7Z,10Z,13Z,16Z,19Z)/22:5(7Z,10Z,13Z,16Z,19Z)) (SMP0079146); Cardiolipin Biosynthesis CL(18:1(9Z)/16:1(9Z)/22:6(4Z,7Z,10Z,13Z,16Z,19Z)/16:1(9Z)) (SMP0079147); Cardiolipin Biosynthesis CL(18:1(9Z)/16:1(9Z)/22:6(4Z,7Z,10Z,13Z,16Z,19Z)/18:1(11Z)) (SMP0079148); Cardiolipin Biosynthesis CL(18:1(9Z)/16:1(9Z)/22:6(4Z,7Z,10Z,13Z,16Z,19Z)/18:1(9Z)) (SMP0079149); Cardiolipin Biosynthesis CL(18:1(9Z)/16:1(9Z)/22:6(4Z,7Z,10Z,13Z,16Z,19Z)/22:6(4Z,7Z,10Z,13Z,16Z,19Z)) (SMP0079150); Cardiolipin Biosynthesis CL(18:1(9Z)/18:0/18:1(9Z)/16:1(9Z)) (SMP0079151); Cardiolipin Biosynthesis CL(18:1(9Z)/18:0/18:1(9Z)/18:0) (SMP0079152); Cardiolipin Biosynthesis CL(18:1(9Z)/18:0/18:1(9Z)/18:1(11Z)) (SMP0079153); Cardiolipin Biosynthesis CL(18:1(9Z)/18:0/18:1(9Z)/18:1(9Z)) (SMP0079154); Cardiolipin Biosynthesis CL(18:1(9Z)/18:0/18:1(9Z)/18:2(9Z,12Z)) (SMP0079155); Cardiolipin Biosynthesis CL(18:1(9Z)/18:0/18:1(9Z)/20:4(5Z,8Z,11Z,14Z)) (SMP0079156); Cardiolipin Biosynthesis CL(18:1(9Z)/18:0/18:1(9Z)/22:5(4Z,7Z,10Z,13Z,16Z)) (SMP0079157); Cardiolipin Biosynthesis CL(18:1(9Z)/18:0/18:1(9Z)/22:5(7Z,10Z,13Z,16Z,19Z)) (SMP0079158); Cardiolipin Biosynthesis CL(18:1(9Z)/18:0/18:1(9Z)/22:6(4Z,7Z,10Z,13Z,16Z,19Z)) (SMP0079159); Cardiolipin Biosynthesis CL(18:1(9Z)/18:0/18:2(9Z,12Z)/18:0) (SMP0079160); Cardiolipin Biosynthesis CL(18:1(9Z)/18:0/18:2(9Z,12Z)/18:1(11Z)) (SMP0079161); Cardiolipin Biosynthesis CL(18:1(9Z)/18:0/18:2(9Z,12Z)/18:1(9Z)) (SMP0079162); Cardiolipin Biosynthesis CL(18:1(9Z)/18:0/18:2(9Z,12Z)/18:2(9Z,12Z)) (SMP0079163); Cardiolipin Biosynthesis CL(18:1(9Z)/18:0/20:4(5Z,8Z,11Z,14Z)/18:0) (SMP0079164); Cardiolipin Biosynthesis CL(18:1(9Z)/18:0/20:4(5Z,8Z,11Z,14Z)/18:1(11Z)) (SMP0079165); Cardiolipin Biosynthesis CL(18:1(9Z)/18:0/20:4(5Z,8Z,11Z,14Z)/18:1(9Z)) (SMP0079166); Cardiolipin Biosynthesis CL(18:1(9Z)/18:0/20:4(5Z,8Z,11Z,14Z)/20:4(5Z,8Z,11Z,14Z)) (SMP0079167); Cardiolipin Biosynthesis CL(18:1(9Z)/18:0/22:5(4Z,7Z,10Z,13Z,16Z)/18:0) (SMP0079168); Cardiolipin Biosynthesis CL(18:1(9Z)/18:0/22:5(4Z,7Z,10Z,13Z,16Z)/18:1(11Z)) (SMP0079169); Cardiolipin Biosynthesis CL(18:1(9Z)/18:0/22:5(4Z,7Z,10Z,13Z,16Z)/18:1(9Z)) (SMP0079170); Cardiolipin Biosynthesis CL(18:1(9Z)/18:0/22:5(4Z,7Z,10Z,13Z,16Z)/22:5(4Z,7Z,10Z,13Z,16Z)) (SMP0079171); Cardiolipin Biosynthesis CL(18:1(9Z)/18:0/22:5(4Z,7Z,10Z,13Z,16Z)/22:5(7Z,10Z,13Z,16Z,19Z)) (SMP0079172); Cardiolipin Biosynthesis CL(18:1(9Z)/18:0/22:5(7Z,10Z,13Z,16Z,19Z)/18:0) (SMP0079173); Cardiolipin Biosynthesis CL(18:1(9Z)/18:0/22:5(7Z,10Z,13Z,16Z,19Z)/18:1(11Z)) (SMP0079174); Cardiolipin Biosynthesis CL(18:1(9Z)/18:0/22:5(7Z,10Z,13Z,16Z,19Z)/18:1(9Z)) (SMP0079175); Cardiolipin Biosynthesis CL(18:1(9Z)/18:0/22:5(7Z,10Z,13Z,16Z,19Z)/22:5(4Z,7Z,10Z,13Z,16Z)) (SMP0079176); Cardiolipin Biosynthesis CL(18:1(9Z)/18:0/22:5(7Z,10Z,13Z,16Z,19Z)/22:5(7Z,10Z,13Z,16Z,19Z)) (SMP0079177); Cardiolipin Biosynthesis CL(18:1(9Z)/18:0/22:6(4Z,7Z,10Z,13Z,16Z,19Z)/18:0) (SMP0079178); Cardiolipin Biosynthesis CL(18:1(9Z)/18:0/22:6(4Z,7Z,10Z,13Z,16Z,19Z)/18:1(11Z)) (SMP0079179); Cardiolipin Biosynthesis CL(18:1(9Z)/18:0/22:6(4Z,7Z,10Z,13Z,16Z,19Z)/18:1(9Z)) (SMP0079180); Cardiolipin Biosynthesis CL(18:1(9Z)/18:0/22:6(4Z,7Z,10Z,13Z,16Z,19Z)/22:6(4Z,7Z,10Z,13Z,16Z,19Z)) (SMP0079181); Cardiolipin Biosynthesis CL(18:1(9Z)/18:1(11Z)/18:1(9Z)/18:1(11Z)) (SMP0079182); Cardiolipin Biosynthesis CL(18:1(9Z)/18:1(11Z)/18:1(9Z)/18:1(9Z)) (SMP0079183); Cardiolipin Biosynthesis CL(18:1(9Z)/18:1(11Z)/18:1(9Z)/18:2(9Z,12Z)) (SMP0079184); Cardiolipin Biosynthesis CL(18:1(9Z)/18:1(11Z)/18:1(9Z)/20:4(5Z,8Z,11Z,14Z)) (SMP0079185); Cardiolipin Biosynthesis CL(18:1(9Z)/18:1(11Z)/18:1(9Z)/22:5(4Z,7Z,10Z,13Z,16Z)) (SMP0079186); Cardiolipin Biosynthesis CL(18:1(9Z)/18:1(11Z)/18:1(9Z)/22:5(7Z,10Z,13Z,16Z,19Z)) (SMP0079187); Cardiolipin Biosynthesis CL(18:1(9Z)/18:1(11Z)/18:1(9Z)/22:6(4Z,7Z,10Z,13Z,16Z,19Z)) (SMP0079188); Cardiolipin Biosynthesis CL(18:1(9Z)/18:1(11Z)/18:2(9Z,12Z)/16:0) (SMP0079189); Cardiolipin Biosynthesis CL(18:1(9Z)/18:1(11Z)/18:2(9Z,12Z)/16:1(9Z)) (SMP0079190); Cardiolipin Biosynthesis CL(18:1(9Z)/18:1(11Z)/18:2(9Z,12Z)/18:0) (SMP0079191); Cardiolipin Biosynthesis CL(18:1(9Z)/18:1(11Z)/18:2(9Z,12Z)/18:1(11Z)) (SMP0079192); Cardiolipin Biosynthesis CL(18:1(9Z)/18:1(11Z)/18:2(9Z,12Z)/18:1(9Z)) (SMP0079193); Cardiolipin Biosynthesis CL(18:1(9Z)/18:1(11Z)/18:2(9Z,12Z)/18:2(9Z,12Z)) (SMP0079194); Cardiolipin Biosynthesis CL(18:1(9Z)/18:1(11Z)/18:2(9Z,12Z)/20:4(5Z,8Z,11Z,14Z)) (SMP0079195); Cardiolipin Biosynthesis CL(18:1(9Z)/18:1(11Z)/18:2(9Z,12Z)/22:5(4Z,7Z,10Z,13Z,16Z)) (SMP0079196); Cardiolipin Biosynthesis CL(18:1(9Z)/18:1(11Z)/18:2(9Z,12Z)/22:5(7Z,10Z,13Z,16Z,19Z)) (SMP0079197); Cardiolipin Biosynthesis CL(18:1(9Z)/18:1(11Z)/18:2(9Z,12Z)/22:6(4Z,7Z,10Z,13Z,16Z,19Z)) (SMP0079198); Cardiolipin Biosynthesis CL(18:1(9Z)/18:1(11Z)/20:4(5Z,8Z,11Z,14Z)/16:0) (SMP0079199); Cardiolipin Biosynthesis CL(18:1(9Z)/18:1(11Z)/20:4(5Z,8Z,11Z,14Z)/16:1(9Z)) (SMP0079200); Cardiolipin Biosynthesis CL(18:1(9Z)/18:1(11Z)/20:4(5Z,8Z,11Z,14Z)/18:0) (SMP0079201); Cardiolipin Biosynthesis CL(18:1(9Z)/18:1(11Z)/20:4(5Z,8Z,11Z,14Z)/18:1(11Z)) (SMP0079202); Cardiolipin Biosynthesis CL(18:1(9Z)/18:1(11Z)/20:4(5Z,8Z,11Z,14Z)/18:1(9Z)) (SMP0079203); Cardiolipin Biosynthesis CL(18:1(9Z)/18:1(11Z)/20:4(5Z,8Z,11Z,14Z)/18:2(9Z,12Z)) (SMP0079204); Cardiolipin Biosynthesis CL(18:1(9Z)/18:1(11Z)/20:4(5Z,8Z,11Z,14Z)/20:4(5Z,8Z,11Z,14Z)) (SMP0079205); Cardiolipin Biosynthesis CL(18:1(9Z)/18:1(11Z)/20:4(5Z,8Z,11Z,14Z)/22:5(4Z,7Z,10Z,13Z,16Z)) (SMP0079206); Cardiolipin Biosynthesis CL(18:1(9Z)/18:1(11Z)/20:4(5Z,8Z,11Z,14Z)/22:5(7Z,10Z,13Z,16Z,19Z)) (SMP0079207); Cardiolipin Biosynthesis CL(18:1(9Z)/18:1(11Z)/20:4(5Z,8Z,11Z,14Z)/22:6(4Z,7Z,10Z,13Z,16Z,19Z)) (SMP0079208); Cardiolipin Biosynthesis CL(18:1(9Z)/18:1(11Z)/22:5(4Z,7Z,10Z,13Z,16Z)/16:0) (SMP0079209); Cardiolipin Biosynthesis CL(18:1(9Z)/18:1(11Z)/22:5(4Z,7Z,10Z,13Z,16Z)/16:1(9Z)) (SMP0079210); Cardiolipin Biosynthesis CL(18:1(9Z)/18:1(11Z)/22:5(4Z,7Z,10Z,13Z,16Z)/18:0) (SMP0079211); Cardiolipin Biosynthesis CL(18:1(9Z)/18:1(11Z)/22:5(4Z,7Z,10Z,13Z,16Z)/18:1(11Z)) (SMP0079212); Cardiolipin Biosynthesis CL(18:1(9Z)/18:1(11Z)/22:5(4Z,7Z,10Z,13Z,16Z)/18:1(9Z)) (SMP0079213); Cardiolipin Biosynthesis CL(18:1(9Z)/18:1(11Z)/22:5(4Z,7Z,10Z,13Z,16Z)/18:2(9Z,12Z)) (SMP0079214); Cardiolipin Biosynthesis CL(18:1(9Z)/18:1(11Z)/22:5(4Z,7Z,10Z,13Z,16Z)/20:4(5Z,8Z,11Z,14Z)) (SMP0079215); Cardiolipin Biosynthesis CL(18:1(9Z)/18:1(11Z)/22:5(4Z,7Z,10Z,13Z,16Z)/22:5(4Z,7Z,10Z,13Z,16Z)) (SMP0079216); Cardiolipin Biosynthesis CL(18:1(9Z)/18:1(11Z)/22:5(4Z,7Z,10Z,13Z,16Z)/22:5(7Z,10Z,13Z,16Z,19Z)) (SMP0079217); Cardiolipin Biosynthesis CL(18:1(9Z)/18:1(11Z)/22:5(4Z,7Z,10Z,13Z,16Z)/22:6(4Z,7Z,10Z,13Z,16Z,19Z)) (SMP0079218); Cardiolipin Biosynthesis CL(18:1(9Z)/18:1(11Z)/22:5(7Z,10Z,13Z,16Z,19Z)/16:0) (SMP0079219); Cardiolipin Biosynthesis CL(18:1(9Z)/18:1(11Z)/22:5(7Z,10Z,13Z,16Z,19Z)/16:1(9Z)) (SMP0079220); Cardiolipin Biosynthesis CL(18:1(9Z)/18:1(11Z)/22:5(7Z,10Z,13Z,16Z,19Z)/18:0) (SMP0079221); Cardiolipin Biosynthesis CL(18:1(9Z)/18:1(11Z)/22:5(7Z,10Z,13Z,16Z,19Z)/18:1(11Z)) (SMP0079222); Cardiolipin Biosynthesis CL(18:1(9Z)/18:1(11Z)/22:5(7Z,10Z,13Z,16Z,19Z)/18:1(9Z)) (SMP0079223); Cardiolipin Biosynthesis CL(18:1(9Z)/18:1(11Z)/22:5(7Z,10Z,13Z,16Z,19Z)/18:2(9Z,12Z)) (SMP0079224); Cardiolipin Biosynthesis CL(18:1(9Z)/18:1(11Z)/22:5(7Z,10Z,13Z,16Z,19Z)/20:4(5Z,8Z,11Z,14Z)) (SMP0079225); Cardiolipin Biosynthesis CL(18:1(9Z)/18:1(11Z)/22:5(7Z,10Z,13Z,16Z,19Z)/22:5(4Z,7Z,10Z,13Z,16Z)) (SMP0079226); Cardiolipin Biosynthesis CL(18:1(9Z)/18:1(11Z)/22:5(7Z,10Z,13Z,16Z,19Z)/22:5(7Z,10Z,13Z,16Z,19Z)) (SMP0079227); Cardiolipin Biosynthesis CL(18:1(9Z)/18:1(11Z)/22:5(7Z,10Z,13Z,16Z,19Z)/22:6(4Z,7Z,10Z,13Z,16Z,19Z)) (SMP0079228); Cardiolipin Biosynthesis CL(18:1(9Z)/18:1(11Z)/22:6(4Z,7Z,10Z,13Z,16Z,19Z)/16:0) (SMP0079229); Cardiolipin Biosynthesis CL(18:1(9Z)/18:1(11Z)/22:6(4Z,7Z,10Z,13Z,16Z,19Z)/16:1(9Z)) (SMP0079230); Cardiolipin Biosynthesis CL(18:1(9Z)/18:1(11Z)/22:6(4Z,7Z,10Z,13Z,16Z,19Z)/18:0) (SMP0079231); Cardiolipin Biosynthesis CL(18:1(9Z)/18:1(11Z)/22:6(4Z,7Z,10Z,13Z,16Z,19Z)/18:1(11Z)) (SMP0079232); Cardiolipin Biosynthesis CL(18:1(9Z)/18:1(11Z)/22:6(4Z,7Z,10Z,13Z,16Z,19Z)/18:1(9Z)) (SMP0079233); Cardiolipin Biosynthesis CL(18:1(9Z)/18:1(11Z)/22:6(4Z,7Z,10Z,13Z,16Z,19Z)/18:2(9Z,12Z)) (SMP0079234); Cardiolipin Biosynthesis CL(18:1(9Z)/18:1(11Z)/22:6(4Z,7Z,10Z,13Z,16Z,19Z)/20:4(5Z,8Z,11Z,14Z)) (SMP0079235); Cardiolipin Biosynthesis CL(18:1(9Z)/18:1(11Z)/22:6(4Z,7Z,10Z,13Z,16Z,19Z)/22:5(4Z,7Z,10Z,13Z,16Z)) (SMP0079236); Cardiolipin Biosynthesis CL(18:1(9Z)/18:1(11Z)/22:6(4Z,7Z,10Z,13Z,16Z,19Z)/22:5(7Z,10Z,13Z,16Z,19Z)) (SMP0079237); Cardiolipin Biosynthesis CL(18:1(9Z)/18:1(11Z)/22:6(4Z,7Z,10Z,13Z,16Z,19Z)/22:6(4Z,7Z,10Z,13Z,16Z,19Z)) (SMP0079238); Cardiolipin Biosynthesis CL(18:1(9Z)/18:1(9Z)/18:1(9Z)/18:1(9Z)) (SMP0079239); Cardiolipin Biosynthesis CL(18:1(9Z)/18:1(9Z)/18:1(9Z)/18:2(9Z,12Z)) (SMP0079240); Cardiolipin Biosynthesis CL(18:1(9Z)/18:1(9Z)/18:1(9Z)/20:4(5Z,8Z,11Z,14Z)) (SMP0079241); Cardiolipin Biosynthesis CL(18:1(9Z)/18:1(9Z)/18:1(9Z)/22:5(4Z,7Z,10Z,13Z,16Z)) (SMP0079242); Cardiolipin Biosynthesis CL(18:1(9Z)/18:1(9Z)/18:1(9Z)/22:5(7Z,10Z,13Z,16Z,19Z)) (SMP0079243); Cardiolipin Biosynthesis CL(18:1(9Z)/18:1(9Z)/18:1(9Z)/22:6(4Z,7Z,10Z,13Z,16Z,19Z)) (SMP0079244); Cardiolipin Biosynthesis CL(18:1(9Z)/18:1(9Z)/18:2(9Z,12Z)/16:0) (SMP0079245); Cardiolipin Biosynthesis CL(18:1(9Z)/18:1(9Z)/18:2(9Z,12Z)/16:1(9Z)) (SMP0079246); Cardiolipin Biosynthesis CL(18:1(9Z)/18:1(9Z)/18:2(9Z,12Z)/18:0) (SMP0079247); Cardiolipin Biosynthesis CL(18:1(9Z)/18:1(9Z)/18:2(9Z,12Z)/18:1(11Z)) (SMP0079248); Cardiolipin Biosynthesis CL(18:1(9Z)/18:1(9Z)/18:2(9Z,12Z)/18:1(9Z)) (SMP0079249); Cardiolipin Biosynthesis CL(18:1(9Z)/18:1(9Z)/18:2(9Z,12Z)/18:2(9Z,12Z)) (SMP0079250); Cardiolipin Biosynthesis CL(18:1(9Z)/18:1(9Z)/18:2(9Z,12Z)/20:4(5Z,8Z,11Z,14Z)) (SMP0079251); Cardiolipin Biosynthesis CL(18:1(9Z)/18:1(9Z)/18:2(9Z,12Z)/22:5(4Z,7Z,10Z,13Z,16Z)) (SMP0079252); Cardiolipin Biosynthesis CL(18:1(9Z)/18:1(9Z)/18:2(9Z,12Z)/22:5(7Z,10Z,13Z,16Z,19Z)) (SMP0079253); Cardiolipin Biosynthesis CL(18:1(9Z)/18:1(9Z)/18:2(9Z,12Z)/22:6(4Z,7Z,10Z,13Z,16Z,19Z)) (SMP0079254); Cardiolipin Biosynthesis CL(18:1(9Z)/18:1(9Z)/20:4(5Z,8Z,11Z,14Z)/16:0) (SMP0079255); Cardiolipin Biosynthesis CL(18:1(9Z)/18:1(9Z)/20:4(5Z,8Z,11Z,14Z)/16:1(9Z)) (SMP0079256); Cardiolipin Biosynthesis CL(18:1(9Z)/18:1(9Z)/20:4(5Z,8Z,11Z,14Z)/18:0) (SMP0079257); Cardiolipin Biosynthesis CL(18:1(9Z)/18:1(9Z)/20:4(5Z,8Z,11Z,14Z)/18:1(11Z)) (SMP0079258); Cardiolipin Biosynthesis CL(18:1(9Z)/18:1(9Z)/20:4(5Z,8Z,11Z,14Z)/18:1(9Z)) (SMP0079259); Cardiolipin Biosynthesis CL(18:1(9Z)/18:1(9Z)/20:4(5Z,8Z,11Z,14Z)/18:2(9Z,12Z)) (SMP0079260); Cardiolipin Biosynthesis CL(18:1(9Z)/18:1(9Z)/20:4(5Z,8Z,11Z,14Z)/20:4(5Z,8Z,11Z,14Z)) (SMP0079261); Cardiolipin Biosynthesis CL(18:1(9Z)/18:1(9Z)/20:4(5Z,8Z,11Z,14Z)/22:5(4Z,7Z,10Z,13Z,16Z)) (SMP0079262); Cardiolipin Biosynthesis CL(18:1(9Z)/18:1(9Z)/20:4(5Z,8Z,11Z,14Z)/22:5(7Z,10Z,13Z,16Z,19Z)) (SMP0079263); Cardiolipin Biosynthesis CL(18:1(9Z)/18:1(9Z)/20:4(5Z,8Z,11Z,14Z)/22:6(4Z,7Z,10Z,13Z,16Z,19Z)) (SMP0079264); Cardiolipin Biosynthesis CL(18:1(9Z)/18:1(9Z)/22:5(4Z,7Z,10Z,13Z,16Z)/16:0) (SMP0079265); Cardiolipin Biosynthesis CL(18:1(9Z)/18:1(9Z)/22:5(4Z,7Z,10Z,13Z,16Z)/16:1(9Z)) (SMP0079266); Cardiolipin Biosynthesis CL(18:1(9Z)/18:1(9Z)/22:5(4Z,7Z,10Z,13Z,16Z)/18:0) (SMP0079267); Cardiolipin Biosynthesis CL(18:1(9Z)/18:1(9Z)/22:5(4Z,7Z,10Z,13Z,16Z)/18:1(11Z)) (SMP0079268); Cardiolipin Biosynthesis CL(18:1(9Z)/18:1(9Z)/22:5(4Z,7Z,10Z,13Z,16Z)/18:1(9Z)) (SMP0079269); Cardiolipin Biosynthesis CL(18:1(9Z)/18:1(9Z)/22:5(4Z,7Z,10Z,13Z,16Z)/18:2(9Z,12Z)) (SMP0079270); Cardiolipin Biosynthesis CL(18:1(9Z)/18:1(9Z)/22:5(4Z,7Z,10Z,13Z,16Z)/20:4(5Z,8Z,11Z,14Z)) (SMP0079271)

Protein: Phosphatidate cytidylyltransferase 2 (gene CDS2, UniProt A0JNC1, BMDBP00079) (part 9 of 16)